An enzyme class
Reactions measured:
- L-Serine + Glyoxylate <-> Glycine + 3-Hydroxypyruvate
- L-Alanine + Glyoxylate <-> Pyruvate + Glycine

EC 2.6.1.45, serine---glyoxylate transaminase (SABIO-RK enzyme)
Other names: L-serine:glyoxylate aminotransferase
Class: Transferases > Transferring nitrogenous groups > Transaminases (aminotransferases)